MNXR207288: reaction in the MetaNetX namespace

Reaction: hydrogencarbonate (MNXM1094693) [side 1] + S-Glutathionyl-Ethacrynic-Acid (MNXM1372797) [side 1] + Prostaglandin-f2beta (MNXM740258) [side 2] = hydrogencarbonate (MNXM1094693) [side 2] + S-Glutathionyl-Ethacrynic-Acid (MNXM1372797) [side 2] + Prostaglandin-f2beta (MNXM740258) [side 1]
Mass and charge balanced. Transport between compartments.
Compounds:
- hydrogencarbonate (MNXM1094693; chebi:17544), CHO3, charge -1, SMILES [H]OC(=O)[O-]
- S-Glutathionyl-Ethacrynic-Acid (MNXM1372797; vmhM:HC02201), C23H25Cl2N3O9S, charge -1, SMILES C=C(CC)C(=O)C1=C(Cl)C(Cl)=C(OCC(=O)SC[C@H](N=C([O-])CCC(N)C([O])=O)C(O)=NCC(=O)O)C=C1
- Prostaglandin-f2beta (MNXM740258; biggM:HC02216), C20H33O5, charge -1, SMILES CCCCC[C@H](O)/C=C/[C@@H]1[C@@H](CC=CCCCC(=O)[O-])[C@H](O)C[C@H]1O

The same reaction in each source database:
- VMH r2298: Bicarbonate [cytosol] + S-Glutathionyl-Ethacrynic-Acid [cytosol] + prostaglandin-f2beta [extracellular] => Bicarbonate [extracellular] + S-Glutathionyl-Ethacrynic-Acid [extracellular] + prostaglandin-f2beta [cytosol]
